SynGO synapse annotation of Ptn
GO-CAM causal activity model. Organism: Rattus norvegicus.
Rationale: Fig. 9B show the localization of Pleiotrophin in postsynaptic space.. Experimental description: "A novel family of heparin binding growth factors, pleiotrophin and midkine, is expressed in the developing rat cerebral cortex". Title

Annotated activities:
1. activity of Ptn [PMID 7955321]
   occurs in: postsynapse (part of cerebral cortex) [PMID 7955321]

Gene products: Ptn